PathWhiz transport with no transporter recorded (Rattus norvegicus)

PE(15:0/20:1(11Z)): Mitochondrial Inner Membrane => Mitochondrial membrane
PE(15:0/20:1(11Z)): Endoplasmic Reticulum Membrane => Mitochondrial membrane
PC(15:0/20:1(11Z)): Endoplasmic Reticulum Membrane <=> Mitochondrial membrane
PE(15:0/20:2(11Z,14Z)): Mitochondrial Inner Membrane => Mitochondrial membrane
PE(15:0/20:2(11Z,14Z)): Endoplasmic Reticulum Membrane => Mitochondrial membrane
PC(15:0/20:2(11Z,14Z)): Endoplasmic Reticulum Membrane <=> Mitochondrial membrane
PE(15:0/20:3(5Z,8Z,11Z)): Mitochondrial Inner Membrane => Mitochondrial membrane
PE(15:0/20:3(5Z,8Z,11Z)): Endoplasmic Reticulum Membrane => Mitochondrial membrane
PC(15:0/20:3(5Z,8Z,11Z)): Endoplasmic Reticulum Membrane <=> Mitochondrial membrane
PE(15:0/20:3(8Z,11Z,14Z)): Mitochondrial Inner Membrane => Mitochondrial membrane
PE(15:0/20:3(8Z,11Z,14Z)): Endoplasmic Reticulum Membrane => Mitochondrial membrane
PC(15:0/20:3(8Z,11Z,14Z)): Endoplasmic Reticulum Membrane <=> Mitochondrial membrane
PE(15:0/20:4(5Z,8Z,11Z,14Z)): Mitochondrial Inner Membrane => Mitochondrial membrane
PE(15:0/20:4(5Z,8Z,11Z,14Z)): Endoplasmic Reticulum Membrane => Mitochondrial membrane
PC(15:0/20:4(5Z,8Z,11Z,14Z)): Endoplasmic Reticulum Membrane <=> Mitochondrial membrane
PE(15:0/20:4(8Z,11Z,14Z,17Z)): Mitochondrial Inner Membrane => Mitochondrial membrane
PE(15:0/20:4(8Z,11Z,14Z,17Z)): Endoplasmic Reticulum Membrane => Mitochondrial membrane
PC(15:0/20:4(8Z,11Z,14Z,17Z)): Endoplasmic Reticulum Membrane <=> Mitochondrial membrane
PE(15:0/20:5(5Z,8Z,11Z,14Z,17Z)): Mitochondrial Inner Membrane => Mitochondrial membrane
PE(15:0/20:5(5Z,8Z,11Z,14Z,17Z)): Endoplasmic Reticulum Membrane => Mitochondrial membrane
PC(15:0/20:5(5Z,8Z,11Z,14Z,17Z)): Endoplasmic Reticulum Membrane <=> Mitochondrial membrane
PE(15:0/22:0): Mitochondrial Inner Membrane => Mitochondrial membrane
PE(15:0/22:0): Endoplasmic Reticulum Membrane => Mitochondrial membrane
PC(15:0/22:0): Endoplasmic Reticulum Membrane <=> Mitochondrial membrane
PE(15:0/22:1(13Z)): Mitochondrial Inner Membrane => Mitochondrial membrane
PE(15:0/22:1(13Z)): Endoplasmic Reticulum Membrane => Mitochondrial membrane
PC(15:0/22:1(13Z)): Endoplasmic Reticulum Membrane <=> Mitochondrial membrane
PE(15:0/22:2(13Z,16Z)): Mitochondrial Inner Membrane => Mitochondrial membrane
PE(15:0/22:2(13Z,16Z)): Endoplasmic Reticulum Membrane => Mitochondrial membrane
PC(15:0/22:2(13Z,16Z)): Endoplasmic Reticulum Membrane <=> Mitochondrial membrane
PE(15:0/22:4(7Z,10Z,13Z,16Z)): Mitochondrial Inner Membrane => Mitochondrial membrane
PE(15:0/22:4(7Z,10Z,13Z,16Z)): Endoplasmic Reticulum Membrane => Mitochondrial membrane
PC(15:0/22:4(7Z,10Z,13Z,16Z)): Endoplasmic Reticulum Membrane <=> Mitochondrial membrane
PE(15:0/22:5(4Z,7Z,10Z,13Z,16Z)): Mitochondrial Inner Membrane => Mitochondrial membrane
PE(15:0/22:5(4Z,7Z,10Z,13Z,16Z)): Endoplasmic Reticulum Membrane => Mitochondrial membrane
PC(15:0/22:5(4Z,7Z,10Z,13Z,16Z)): Endoplasmic Reticulum Membrane <=> Mitochondrial membrane
PE(15:0/22:5(7Z,10Z,13Z,16Z,19Z)): Mitochondrial Inner Membrane => Mitochondrial membrane
PE(15:0/22:5(7Z,10Z,13Z,16Z,19Z)): Endoplasmic Reticulum Membrane => Mitochondrial membrane
PC(15:0/22:5(7Z,10Z,13Z,16Z,19Z)): Endoplasmic Reticulum Membrane <=> Mitochondrial membrane
PE(15:0/22:6(4Z,7Z,10Z,13Z,16Z,19Z)): Mitochondrial Inner Membrane => Mitochondrial membrane
PE(15:0/22:6(4Z,7Z,10Z,13Z,16Z,19Z)): Endoplasmic Reticulum Membrane => Mitochondrial membrane
PC(15:0/22:6(4Z,7Z,10Z,13Z,16Z,19Z)): Endoplasmic Reticulum Membrane <=> Mitochondrial membrane
PE(15:0/24:0): Mitochondrial Inner Membrane => Mitochondrial membrane
PE(15:0/24:0): Endoplasmic Reticulum Membrane => Mitochondrial membrane
PC(15:0/24:0): Endoplasmic Reticulum Membrane <=> Mitochondrial membrane
PE(15:0/24:1(15Z)): Mitochondrial Inner Membrane => Mitochondrial membrane
PE(15:0/24:1(15Z)): Endoplasmic Reticulum Membrane => Mitochondrial membrane
PC(15:0/24:1(15Z)): Endoplasmic Reticulum Membrane <=> Mitochondrial membrane
PE(16:0/16:1(9Z)): Mitochondrial Inner Membrane => Mitochondrial membrane
PE(16:0/16:1(9Z)): Endoplasmic Reticulum Membrane => Mitochondrial membrane
PC(16:0/16:1(9Z)): Endoplasmic Reticulum Membrane <=> Mitochondrial membrane
PE(16:0/18:0): Mitochondrial Inner Membrane => Mitochondrial membrane
PE(16:0/18:0): Endoplasmic Reticulum Membrane => Mitochondrial membrane
PC(16:0/18:0): Endoplasmic Reticulum Membrane <=> Mitochondrial membrane
PE(16:0/18:1(11Z)): Mitochondrial Inner Membrane => Mitochondrial membrane
PE(16:0/18:1(11Z)): Endoplasmic Reticulum Membrane => Mitochondrial membrane
PC(16:0/18:1(11Z)): Endoplasmic Reticulum Membrane <=> Mitochondrial membrane
PE(16:0/18:1(9Z)): Mitochondrial Inner Membrane => Mitochondrial membrane
PE(16:0/18:1(9Z)): Endoplasmic Reticulum Membrane => Mitochondrial membrane
PC(16:0/18:1(9Z)): Endoplasmic Reticulum Membrane <=> Mitochondrial membrane
PE(16:0/18:2(9Z,12Z)): Mitochondrial Inner Membrane => Mitochondrial membrane
PE(16:0/18:2(9Z,12Z)): Endoplasmic Reticulum Membrane => Mitochondrial membrane
PC(16:0/18:2(9Z,12Z)): Endoplasmic Reticulum Membrane <=> Mitochondrial membrane
PE(16:0/18:3(6Z,9Z,12Z)): Mitochondrial Inner Membrane => Mitochondrial membrane
PE(16:0/18:3(6Z,9Z,12Z)): Endoplasmic Reticulum Membrane => Mitochondrial membrane
PC(16:0/18:3(6Z,9Z,12Z)): Endoplasmic Reticulum Membrane <=> Mitochondrial membrane
PE(16:0/18:3(9Z,12Z,15Z)): Mitochondrial Inner Membrane => Mitochondrial membrane
PE(16:0/18:3(9Z,12Z,15Z)): Endoplasmic Reticulum Membrane => Mitochondrial membrane
PC(16:0/18:3(9Z,12Z,15Z)): Endoplasmic Reticulum Membrane <=> Mitochondrial membrane
PE(16:0/18:4(6Z,9Z,12Z,15Z)): Mitochondrial Inner Membrane => Mitochondrial membrane
PE(16:0/18:4(6Z,9Z,12Z,15Z)): Endoplasmic Reticulum Membrane => Mitochondrial membrane
PC(16:0/18:4(6Z,9Z,12Z,15Z)): Endoplasmic Reticulum Membrane <=> Mitochondrial membrane
PE(16:0/20:0): Mitochondrial Inner Membrane => Mitochondrial membrane
PE(16:0/20:0): Endoplasmic Reticulum Membrane => Mitochondrial membrane
PC(16:0/20:0): Endoplasmic Reticulum Membrane <=> Mitochondrial membrane
PE(16:0/20:1(11Z)): Mitochondrial Inner Membrane => Mitochondrial membrane
PE(16:0/20:1(11Z)): Endoplasmic Reticulum Membrane => Mitochondrial membrane
PC(16:0/20:1(11Z)): Endoplasmic Reticulum Membrane <=> Mitochondrial membrane
PE(16:0/20:2(11Z,14Z)): Mitochondrial Inner Membrane => Mitochondrial membrane
PE(16:0/20:2(11Z,14Z)): Endoplasmic Reticulum Membrane => Mitochondrial membrane
PC(16:0/20:2(11Z,14Z)): Endoplasmic Reticulum Membrane <=> Mitochondrial membrane
PE(16:0/20:3(5Z,8Z,11Z)): Mitochondrial Inner Membrane => Mitochondrial membrane
PE(16:0/20:3(5Z,8Z,11Z)): Endoplasmic Reticulum Membrane => Mitochondrial membrane
PC(16:0/20:3(5Z,8Z,11Z)): Endoplasmic Reticulum Membrane <=> Mitochondrial membrane
PE(16:0/20:3(8Z,11Z,14Z)): Mitochondrial Inner Membrane => Mitochondrial membrane
PE(16:0/20:3(8Z,11Z,14Z)): Endoplasmic Reticulum Membrane => Mitochondrial membrane
PC(16:0/20:3(8Z,11Z,14Z)): Endoplasmic Reticulum Membrane <=> Mitochondrial membrane
PE(16:0/20:4(5Z,8Z,11Z,14Z)): Mitochondrial Inner Membrane => Mitochondrial membrane
PE(16:0/20:4(5Z,8Z,11Z,14Z)): Endoplasmic Reticulum Membrane => Mitochondrial membrane
PC(16:0/20:4(5Z,8Z,11Z,14Z)): Endoplasmic Reticulum Membrane <=> Mitochondrial membrane
PE(16:0/20:4(8Z,11Z,14Z,17Z)): Mitochondrial Inner Membrane => Mitochondrial membrane
PE(16:0/20:4(8Z,11Z,14Z,17Z)): Endoplasmic Reticulum Membrane => Mitochondrial membrane
PC(16:0/20:4(8Z,11Z,14Z,17Z)): Endoplasmic Reticulum Membrane <=> Mitochondrial membrane
PE(16:0/20:5(5Z,8Z,11Z,14Z,17Z)): Mitochondrial Inner Membrane => Mitochondrial membrane
PE(16:0/20:5(5Z,8Z,11Z,14Z,17Z)): Endoplasmic Reticulum Membrane => Mitochondrial membrane
PC(16:0/20:5(5Z,8Z,11Z,14Z,17Z)): Endoplasmic Reticulum Membrane <=> Mitochondrial membrane
PE(16:0/22:0): Mitochondrial Inner Membrane => Mitochondrial membrane
PE(16:0/22:0): Endoplasmic Reticulum Membrane => Mitochondrial membrane
PC(16:0/22:0): Endoplasmic Reticulum Membrane <=> Mitochondrial membrane
PE(16:0/22:1(13Z)): Mitochondrial Inner Membrane => Mitochondrial membrane
PE(16:0/22:1(13Z)): Endoplasmic Reticulum Membrane => Mitochondrial membrane
PC(16:0/22:1(13Z)): Endoplasmic Reticulum Membrane <=> Mitochondrial membrane
PE(16:0/22:2(13Z,16Z)): Mitochondrial Inner Membrane => Mitochondrial membrane
PE(16:0/22:2(13Z,16Z)): Endoplasmic Reticulum Membrane => Mitochondrial membrane
PC(16:0/22:2(13Z,16Z)): Endoplasmic Reticulum Membrane <=> Mitochondrial membrane
PE(16:0/22:4(7Z,10Z,13Z,16Z)): Mitochondrial Inner Membrane => Mitochondrial membrane
PE(16:0/22:4(7Z,10Z,13Z,16Z)): Endoplasmic Reticulum Membrane => Mitochondrial membrane
PC(16:0/22:4(7Z,10Z,13Z,16Z)): Endoplasmic Reticulum Membrane <=> Mitochondrial membrane
PE(16:0/22:5(4Z,7Z,10Z,13Z,16Z)): Mitochondrial Inner Membrane => Mitochondrial membrane